EC 2.4.1.248: cycloisomaltooligosaccharide glucanotransferase (BRENDA)
Reaction: cyclizes part of a (1->6)-alpha-D-glucan chain by formation of a (1->6)-alpha-D-glucosidic bond
Class: Transferases > Glycosyltransferases > Hexosyltransferases
Synonyms: CITase, CITase-598K, CITase-T3040, isocyclomaltooligosaccharide glucanotransferase

Kawamoto, H.; Oguma, T.; Sekine, H.; Kobayashi, M. Utilization of NaCl to suppress the growth of contaminating microbes during the continuous production of cycloisomaltooligosaccharides by immobilized enzyme (2002), Biochem. Eng. J., 12, 161-164.
Organisms: Niallia circulans
Inhibitors (-): activity of free enzyme is not influenced by NaCl up to 5 M. The activity of enzyme immobilized on Chitopearl BCW-3505 is not influenced by NaCl up to 2 M
Application: synthesis (use of enzyme for synthesis of cycloisomaltooligosaccharides from dextran. Enzyme immobilized on chitopearl BCW-3505 is not influenced by NaCl up to 2 M. When 2 M NaCl is included in the substrate solution during continuous production of cycloisomaltooligosaccharides by a column system packed with the immobilized enzyme, no microbial contamination appears and cycloisomaltooligosaccharides are produced for 40 days. The added NaCl has no influence on the life time of the system and is effective in suppressing the growth of contaminating microbes. The added NaCl can be separated easily from cycloisomaltooligosaccharides by an open column system packed with activated carbon)

Watanabe, H.; Nishimoto, T.; Kubota, M.; Chaen, H.; Fukuda, S. Cloning, sequencing, and expression of the genes encoding an isocyclomaltooligosaccharide glucanotransferase and an alpha -amylase from a Bacillus circulans strain (2006), Biosci. Biotechnol. Biochem., 70, 2690-2702.
Organisms: Niallia circulans
Protein: igtY (A0P8W9)
Post-translational modification: proteolytic modification (sequence encodes a signal peptide of 35 amino acids and a mature protein of 960 amino acids)
Subunits: x * 102071, calculated
Molecular weight: 102071 Da (x * 102071, calculated)

Watanabe, H.; Takakura-Yamamoto, R.; Kurose, M.; Yoshida, K.; Oku, K.; Sawatani, I.; Nishimoto, T.; Kubota, M.; Chaen, H.; Fukuda, S. Production of isocyclomaltopentaose from starch using isocyclomaltooligosaccharide glucanotransferase (2006), Biosci. Biotechnol. Biochem., 70, 3013-3018.
Organisms: Niallia circulans, Niallia circulans AM7
Substrates and products: amylose -> cyclo-(-6)-alpha-D-Glc-(1-4)-alpha-D-Glc-(1-4)-alpha-D-Glc-(1-4)-alpha-D-Glc-(1-4)-alpha-D-Glc-(1-) + ? (product: yield 27.2%) [Niallia circulans, Niallia circulans AM7]; partially hydrolyzed starch -> cyclo-(-6)-alpha-D-Glc-(1-4)-alpha-D-Glc-(1-4)-alpha-D-Glc-(1-4)-alpha-D-Glc-(1-4)-alpha-D-Glc-(1-) + ? (i.e. Pinedex no. 1, dextrose equivalent; product: yield 13.9%) [Niallia circulans, Niallia circulans AM7]; partially hydrolyzed starch -> cyclo-(-6)-alpha-D-Glc-(1-4)-alpha-D-Glc-(1-4)-alpha-D-Glc-(1-4)-alpha-D-Glc-(1-4)-alpha-D-Glc-(1-) + ? (i.e. Pinedex no. 100, dextrose equivalent 2 to 5; product: yield 201%) [Niallia circulans, Niallia circulans AM7]; soluble starch -> cyclo-(-6)-alpha-D-Glc-(1-4)-alpha-D-Glc-(1-4)-alpha-D-Glc-(1-4)-alpha-D-Glc-(1-4)-alpha-D-Glc-(1-) + ? (product: yield 25.9%, optimization of production parameters) [Niallia circulans, Niallia circulans AM7]
Application: synthesis (optimal conditions for production of cyclo-(-6)-alpha-D-Glc-(1-4)-alpha-D-Glc-(1-4)-alpha-D-Glc-(1-4)-alpha-D-Glc-(1-4)-alpha-D-Glc-(1-) from starch are substrate concentration 1%, pH 5.5, temperature 55°C, 24 h reaction time, enzyme concentration 1 unit/g-dry solid, isoamylase 2500 units/g-dry-solid) [Niallia circulans]

Kawakita, H.; Sugita, K.; Saito, K.; Tamada, M.; Sugo, T.; Kawamoto, H. Production of cycloisomaltooligosaccharides from dextran using enzyme immobilized in multilayers onto porous membranes (2002), Biotechnol. Prog., 18, 465-469.
Organisms: Niallia circulans, Niallia circulans T-3040
Substrates and products: dextran -> ? (product: synthesis of seven- to nine-glucose-membered cycloisomaltooligosaccharides) [Niallia circulans, Niallia circulans T-3040]
Cloning: expression in Escherichia coli [Niallia circulans]
Application: synthesis (immobilization of enzyme on anion-exchange porous hollow-fiber membrane with a degree of enzyme multilayer-binding of 0.3-9.8 and production of seven- to nine-glucose-membered cycloisomaltooligosaccharides from dextran at a maximum yield of 28% in weight at a space velocity of 10 per h during the permeation of 2.0% w/w dextran solution across the enzyme-immobilized porous hollow-fiber membrane. Yield increases with increasing degree of enzyme multilayering) [Niallia circulans]

Kawamoto, H.; Oguma, T.; Sekine, H.; Kobayashi, M. Immobilization of cycloisomaltooligosaccharide glucanotransferase for the production of cycloisomaltooligosaccharides from dextran (2001), Enzyme Microb. Technol., 28, 515-521.
Organisms: Niallia circulans
Activators (+): Ca2+ (a Ca2+ concentration of 50-100 mM is optimal for the thermostability of the immobilized CITase, 10-50 mM for the free enzyme)
Application: synthesis (immobilization of enzyme for production of cycloisomaltooligosaccharides. Immobilization on Chitopearl BCW-3505 results in 35% remaining activity, on Chitopearl BCW-3005 35%, Chitopearl SH-3505 28%, and Diaion HP-20 on 22% remaining activity. The maximum cycloisomaltooligosaccharides yield in batch reactions at 0.2, 2 and 10% dextran was 28, 24 and 12%, respectively. The concentration of linear oligosaccharides, the byproducts in the reaction mixture, isgreater with the immobilized CITase than the free enzyme. The immobilized CITase is less thermostable than the free enzyme by about 10°C)
Names used: CITase

Funane, K.; Nakai, S.; Terasawa, K.; Oguma, T.; Kawamoto, H.; Kitamura, Y.; Kobayashi, M. Mutation of Bacillus cyclodextran glucanotransferase to increase its reaction velocity (2003), J. Appl. Glycosci., 50, 33-35.
Organisms: Niallia circulans, Niallia circulans T-3040
Activators (+): Ca2+ (activation. In mutants A452N and V744L, activation by Ca2+ is reduced) [Niallia circulans]
Inhibitors (-): 1-ethyl-3-[(3-dimethylamino)propyl]carbodiimide (inactivation o both wild-type and mutants A452N and V744L, inactivation is reduced in presence of 10 mM Ca2+) [Niallia circulans]; Cu2+ (inactivation. In mutants A452N and V744L, inactivation by Cu2+ is reduced) [Niallia circulans]
Variants: A452N (3fold increase in reaction velocity, 9fold increase in Km value. Activation by Ca2+ and inactivation by Cu2+ are reduced) [Niallia circulans]; V744L (2fold increase in reaction velocity, 3fold increase in Km value. Activation by Ca2+ and inactivation by Cu2+ are reduced) [Niallia circulans]

Watanabe, H.; Nishimoto, T.; Chaen, H.; Fukuda, S. A novel glucanotransferase that produces a cyclomaltopentaose cyclized by an alpha-1,6-linkage (2007), J. Appl. Glycosci., 54, 109-118.
Organisms: Niallia circulans
Substrates and products: amylose -> cyclo-(-6)-alpha-D-Glc-(1-4)-alpha-D-Glc-(1-4)-alpha-D-Glc-(1-4)-alpha-D-Glc-(1-4)-alpha-D-Glc-(1-) + ? (product: yield 27.2%); glycogen -> cyclo-(-6)-alpha-D-Glc-(1-4)-alpha-D-Glc-(1-4)-alpha-D-Glc-(1-4)-alpha-D-Glc-(1-4)-alpha-D-Glc-(1-) + ? (product: yield 14.6%); maltoheptaose -> cyclo-(-6)-alpha-D-Glc-(1-4)-alpha-D-Glc-(1-4)-alpha-D-Glc-(1-4)-alpha-D-Glc-(1-4)-alpha-D-Glc-(1-) + ? (product: yield 15.8%); maltohexaose -> cyclo-(-6)-alpha-D-Glc-(1-4)-alpha-D-Glc-(1-4)-alpha-D-Glc-(1-4)-alpha-D-Glc-(1-4)-alpha-D-Glc-(1-) + ? (product: yield 12.7%); maltopentaose -> cyclo-(-6)-alpha-D-Glc-(1-4)-alpha-D-Glc-(1-4)-alpha-D-Glc-(1-4)-alpha-D-Glc-(1-4)-alpha-D-Glc-(1-) + ? (product: yield 8.9%); maltotetraose -> cyclo-(-6)-alpha-D-Glc-(1-4)-alpha-D-Glc-(1-4)-alpha-D-Glc-(1-4)-alpha-D-Glc-(1-4)-alpha-D-Glc-(1-) + ? (product: yield 4.3%); maltotriose -> cyclo-(-6)-alpha-D-Glc-(1-4)-alpha-D-Glc-(1-4)-alpha-D-Glc-(1-4)-alpha-D-Glc-(1-4)-alpha-D-Glc-(1-) + ? (poor substrate; product: yield 0.9%); enzyme acts on maltooligosaccharides that have degrees of polymerization of 3 or more, amylose, and soluble starch, to produce cyclo-(-6)-alpha-D-Glc-(1-4)-alpha-D-Glc-(1-4)-alpha-D-Glc-(1-4)-alpha-D-Glc-(1-4)-alpha-D-Glc-(1-) by an intramolecular alpha-1,6-glycosyl transfer reaction. Enzyme additionally catalyzes the transfer of part of a linear oligosaccharide to another oligosaccharide by an intermolecular alpha-1,4-glycosyl transfer reaction; soluble starch -> cyclo-(-6)-alpha-D-Glc-(1-4)-alpha-D-Glc-(1-4)-alpha-D-Glc-(1-4)-alpha-D-Glc-(1-4)-alpha-D-Glc-(1-) + ? (product: yield 26.5%)
Metals and ions: Pb2+ (1 mM, 130% of initial activity)
Activators (+): Ca2+ (enhances thermal stability)
Inhibitors (-): Cu2+ (1 mM, 80% residual acitvity); EDTA (1 mM, 86% residual acitvity); Fe2+ (1 mM, 94% residual acitvity); Fe3+ (1 mM, 82% residual acitvity); Hg2+ (1 mM, 55% residual acitvity)
Specific activity: 6.1 µmol/min/mg (pH 6.0, 45)
Subunits: dimer (2 * 106000, SDS-PAGE)
Molecular weight: 106000 Da (2 * 106000, SDS-PAGE); 184000 Da (gel filtration)
pH range: 4.5-8
Temperature optimum: 50 °C
pI: 7.5 (isoelectric focusing)
pH stability: 4.5-9
Thermal stability: 35 °C (stable up to); 40 °C (in presence of 1 mM Ca2+, stable up to)
Names used: isocyclomaltooligosaccharide glucanotransferase

Kawabata, Y.; Kimura, K.; Funane, K. Extracellular production of cycloisomaltooligosaccharide glucanotransferase and cyclodextran by a protease-deficient Bacillus subtilis host-vector system (2012), Appl. Microbiol. Biotechnol., 93, 1877-1884.
Organisms: Niallia circulans, Niallia circulans T-3040
Protein: P94286 [Niallia circulans, Niallia circulans T-3040]
Specific activity: 14.2 µmol/min/mg (recombinant CITase from Bacillus circulans strain G22-10, pH 5.5, 40°C) [Niallia circulans]; 14.6 µmol/min/mg (recombinant CITase from Bacillus subtilis strain 168 DELTAaprE DELTAnprE, pH 5.5, 40°C) [Niallia circulans]
Molecular weight: 103000 Da (recombinant CITAse, gel filtration) [Niallia circulans]
pH optimum: 5.5 (assay at) [Niallia circulans]
Temperature optimum: 40 °C (assay at) [Niallia circulans]
Cloning: overexpression of CITase in Bacillus circulans strain G22-10, and, with the alpha-amylase promoter (PamyQ) and amyQ signal sequence of Bacillus amyloliquefaciens, in a protease-deficient Bacillus subtilis strain 168 as extracellular protein. The Bacillus subtilis host-vector system allows production of cycloisomaltooligosaccharides by direct fermentation of dextran along with high CITase production, which is not possible in Bacillus circulans G22-10 due to growth inhibition by dextran at high concentrations and limited production of CITase, stable expression up to 48 h [Niallia circulans]
Purification: recombinant extracellular CITase from protease-deficient Bacillus subtilis strain 168 by ammonium sulfate fractionation, anion exchange chromatography, and gel filtration and another step of anion exchange chromatography, recombinant extracellular CITase from Bacillus circulans G22-10 by ammonium sulfate fractionation, anion exchange chromatography, and gel filtration [Niallia circulans]
Names used: CITase [Niallia circulans]

Funane, K.; Kawabata, Y.; Suzuki, R.; Kim, Y.M.; Kang, H.K.; Suzuki, N.; Fujimoto, Z.; Kimura, A.; Kobayashi, M. Deletion analysis of regions at the C-terminal part of cycloisomaltooligosaccharide glucanotransferase from Bacillus circulans T-3040 (2011), Biochim. Biophys. Acta, 1814, 428-434.
Organisms: Niallia circulans, Niallia circulans T-3040
Protein: P94286 [Niallia circulans, Niallia circulans T-3040]
Natural substrates and products: CITase catalyzes the synthesis of cycloisomaltooligosaccharides with 7-17 glucose units from dextran [Niallia circulans, Niallia circulans T-3040]
KM: Michaelis-Menten kinetics for wild-type and deletion mutant enzymes, overview [Niallia circulans]
Function: evolution (CITase belongs to glycoside hydrolase family 66, GH6) [Niallia circulans]; malfunction (15 deletion mutant enzymes. M123DELTA (R4-deleted), MDELTA234 (R1-deleted), and MDELTA23DELTA (R1/R4-deleted) catalyze cycloisomaltooligosaccharide synthesis, but other mutants are inactive. M123DELTA, MDELTA234, and MDELTA23DELTA increase their Km values against dextran 40. The wild-type enzyme and M123DELTA produced cycloisomaltooligosaccharide-8 predominantly, but MDELTA234 and MDELTA23DELTA lose cycloisomaltooligosaccharide-8 production specificity. The kcat values of MDELTA234 and MDELTA23DELTA decrease, and these mutants show narrowed temperature and pH stability ranges) [Niallia circulans]
Variants: construction of CITase deletion mutants, 15 deletion mutant enzymes. M123DELTA (R4-deleted), MDELTA234 (R1-deleted), and MDELTA23DELTA (R1/R4-deleted) catalyze cycloisomaltooligosaccharide synthesis, but other mutants are inactive. M123DELTA, MDELTA234, and MDELTA23DELTA increase their Km values against dextran 40. The wild-type enzyme and M123DELTA produced cycloisomaltooligosaccharide-8 predominantly, but MDELTA234 and MDELTA23DELTA lose cycloisomaltooligosaccharide-8 production specificity. The kcat values of MDELTA234 and MDELTA23DELTA decrease, and these mutants show narrowed temperature and pH stability ranges, product size distribution of mutants, overview [Niallia circulans]
Subunits: CITase contains an N-terminal conserved region of Ser1-Gly403, an insertion region R1 of Tyr404-Tyr492, two conserved regions R2 of Glu493-Ser596 and R3 Gly597-Met700, and a C-terminal variable region R4 of Lys701-Ser934 [Niallia circulans]
pH optimum: 5.5 (wild-type enzyme and mutant M123DELTA) [Niallia circulans]; 6 (mutant MDELTA234) [Niallia circulans]; 6.5 (mutant MDELTA23DELTA) [Niallia circulans]
Temperature optimum: 25 °C (mutant MDELTA23DELTA) [Niallia circulans]; 30 °C (mutant MDELTA234) [Niallia circulans]; 40 °C (wild-type enzyme and mutant M123DELTA) [Niallia circulans]
pH stability: 5-10 (wild-type enzyme and mutant M123DELTA, stable at) [Niallia circulans]; 5.5-10 (mutant MDELTA234, stable at) [Niallia circulans]; 6-8.5 (mutant MDELTA23DELTA, stable at) [Niallia circulans]
Thermal stability: 35 °C (mutant MDELTA23DELTA, stable up to) [Niallia circulans]; 40 °C (mutant MDELTA234, stable up to) [Niallia circulans]; 50 °C (wild-type enzyme and mutant M123DELTA, stable up to) [Niallia circulans]
Names used: CITase [Niallia circulans]

Suzuki, R.; Terasawa, K.; Kimura, K.; Fujimoto, Z.; Momma, M.; Kobayashi, M.; Kimura, A.; Funane, K. Biochemical characterization of a novel cycloisomaltooligosaccharide glucanotransferase from Paenibacillus sp. 598K (2012), Biochim. Biophys. Acta, 1824, 919-924.
Organisms: Niallia circulans, Niallia circulans T-3040, Paenibacillus sp.
Protein: P94286 (gene cit) [Niallia circulans, Niallia circulans T-3040]; cit (G9MBW2) (gene cit) [Paenibacillus sp.]
Substrates and products: isomaltotetraose is the smallest substrate for the CITase, and major product of recombinant CITase-598K is cycloisomaltoheptaose [Paenibacillus sp.]; isomaltotetraose is the smallest substrate for the CITase, and major product of recombinant CITase-T3040 is cycloisomaltooctaose [Niallia circulans, Niallia circulans T-3040]
Function: evolution (CITase is a member of the glycoside hydrolase family 66, GH66) [Niallia circulans, Paenibacillus sp.]; catalytically important residues of CITase-598K are Asp144, Asp269, and Glu341 [Paenibacillus sp.]
Variants: D144A (site-directed mutagenesis, the mutant shows highly reduced activity compared to the wild-type enzyme) [Paenibacillus sp.]; D144N (site-directed mutagenesis, the mutant shows highly reduced activity compared to the wild-type enzyme) [Paenibacillus sp.]; D264A (site-directed mutagenesis, the mutant shows reduced activity compared to the wild-type enzyme) [Paenibacillus sp.]; D269A (site-directed mutagenesis, the mutant is inactive) [Paenibacillus sp.]; D269N (site-directed mutagenesis, the mutant is almost inactive) [Paenibacillus sp.]; D662A (site-directed mutagenesis, the mutant shows reduced activity compared to the wild-type enzyme) [Paenibacillus sp.]; E341A (site-directed mutagenesis, the mutant is inactive) [Paenibacillus sp.]; E341Q (site-directed mutagenesis, the mutant shows highly reduced activity compared to the wild-type enzyme) [Paenibacillus sp.]
pH optimum: 5.5-8 [Niallia circulans, Paenibacillus sp.]
Temperature optimum: 45-50 °C (assay at) [Paenibacillus sp.]
pH stability: 5-9 (stable at) [Niallia circulans, Paenibacillus sp.]
Thermal stability: 40 °C (recombinant enzyme, stable up to) [Niallia circulans]; 50 °C (recombinant enzyme, stable up to) [Paenibacillus sp.]
Cloning: gene cit, DNA and amino acid sequence determination and analysis, expression in Escherichia coli [Paenibacillus sp.]; gene cit, expression in Escherichia coli [Niallia circulans]
Names used: CITase [Niallia circulans, Paenibacillus sp.]; CITase-598K [Paenibacillus sp.]; CITase-T3040 [Niallia circulans]

Suzuki, N.; Kim, Y.M.; Momma, M.; Fujimoto, Z.; Kobayashi, M.; Kimura, A.; Funane, K. Crystallization and preliminary X-ray crystallographic analysis of cycloisomaltooligosaccharide glucanotransferase from Bacillus circulans T-3040 (2013), Acta Crystallogr. Sect. F, 69, 946-949.
Organisms: Niallia circulans, Niallia circulans T-3040
Protein: P94286 [Niallia circulans, Niallia circulans T-3040]
Crystal structure: crystals of CITase bearing an N-terminal His6 tag, resolution of 2.3 A, belong to space group P3121, containing a single molecule in the asymmetric unit.. Crystals of CITase bearing a C-terminal His6 tag, resolution of 1.9 A, belong to space group P212121, containing two molecules in the asymmetric unit [Niallia circulans]
Cloning: expression in Escherichia coli [Niallia circulans]
Names used: CITase [Niallia circulans]

Funane, K.; Ichinose, H.; Araki, M.; Suzuki, R.; Kimura, K.; Fujimoto, Z.; Kobayashi, M.; Kimura, A. Evidence for cycloisomaltooligosaccharide production from starch by Bacillus circulans T-3040 (2014), Appl. Microbiol. Biotechnol., 98, 3947-3954.
Organisms: Niallia circulans, Niallia circulans T-3040
Protein: P94286 [Niallia circulans, Niallia circulans T-3040]
Substrates and products: dextran -> ? [Niallia circulans, Niallia circulans T-3040]; soluble starch -> cyclo-(-6)-alpha-D-Glc-(1-4)-alpha-D-Glc-(1-4)-alpha-D-Glc-(1-4)-alpha-D-Glc-(1-4)-alpha-D-Glc-(1-) + ? [Niallia circulans, Niallia circulans T-3040]
Function: physiological function (CITase production is induced by dextran 40, isomaltose, isomaltotriose, and panose, and soluble starch but not by G67 or dextrin, which suggests that alpha-1,6 glucosidic linkages are required for CITase induction. Although CITase is induced by isomaltose, isomaltotriose, and panose, no cyclodextrans are produced in the culture. Cyclodextran-producing activity in the presence of soluble starch as the substrate is observed only in cultures containing dextran 40 or soluble starch. The production of CITase is significantly unaffected by glucose addition, but soluble starch-CITase activity almost completely disappears after glucose addition. A 135-kDa protein contributes to cyclodextran formation from starch in the presence of CITase) [Niallia circulans]
Expression: up-regulated (CITase production is induced by dextran 40, isomaltose, isomaltotriose, and panose, and soluble starch but not by G67 or dextrin) [Niallia circulans]

Suzuki, R.; Suzuki, N.; Fujimoto, Z.; Momma, M.; Kimura, K.; Kitamura, S.; Kimura, A.; Funane, K. Molecular engineering of cycloisomaltooligosaccharide glucanotransferase from Bacillus circulans T-3040: structural determinants for the reaction product size and reactivity (2015), Biochem. J., 467, 259-270.
Organisms: Niallia circulans, Niallia circulans T-3040
Protein: P94286 [Niallia circulans, Niallia circulans T-3040]
Substrates and products: CITase from Bacillus circulans T-3040 produces mainly cycloisomaltooligosaccharides of 8 units with little megalo-cycloisomaltooligosaccharides with 10-12 glucose units [Niallia circulans, Niallia circulans T-3040]; soluble starch -> cyclo-(-6)-alpha-D-Glc-(1-4)-alpha-D-Glc-(1-4)-alpha-D-Glc-(1-4)-alpha-D-Glc-(1-4)-alpha-D-Glc-(1-) + ? [Niallia circulans, Niallia circulans T-3040]
Variants: F268V/D469Y/A513V/Y515S (mutant produces three times as much megalo-cycloisomaltooligosaccharides (10-12 glucose units) and 1.5 times as much total cycloisomaltooligosaccharides (7-12 glucose units) as compared with the wild-type. The modified product size specificity is attributable to the construction of novel substrate-binding sites in the B-2 substrate-binding site and reactivity is improved by mutation on subsite -3 on the catalytic domain) [Niallia circulans]; utational studies show that substrate-binding sites B-1 and B-2 contribute to recruiting substrate and maintaining product size respectively [Niallia circulans]

Suzuki, N.; Fujimoto, Z.; Kim, Y.M.; Momma, M.; Kishine, N.; Suzuki, R.; Suzuki, S.; Kitamura, S.; Kobayashi, M.; Kimura, A.; Funane, K. Structural elucidation of the cyclization mechanism of alpha-1,6-glucan by Bacillus circulans T-3040 cycloisomaltooligosaccharide glucanotransferase (2014), J. Biol. Chem., 289, 12040-12051.
Organisms: Niallia circulans, Niallia circulans T-3040
Protein: P94286 [Niallia circulans, Niallia circulans T-3040]
Substrates and products: carbohydrate-binding module CBM35 functions in determining the size of the product, causing the predominant production of cycloisomaltooctaose by the enzyme. The isomaltoheptaose and cycloisomaltooctaose bind in the catalytic cleft with a circular structure around Met-310, representing the enzyme-product complex. The canonical sugar-binding site of CBM35 binds the mid-part of isomaltooligosaccharides [Niallia circulans, Niallia circulans T-3040]; soluble starch -> cyclomaltooctaose (product: main product) [Niallia circulans, Niallia circulans T-3040]
Crystal structure: crystal structure of the core fragment from Ser39 to Met738, devoid of its N-terminal signal peptide and C-terminal nonconserved regions. The structural model contains one catalytic (beta/alpha)8-barrel domain and three beta-domains. Domain N with an immunoglobulin-like beta-sandwich fold is attached to the N-terminus. Domain C with a Greek key beta-sandwich fold is located at the C-terminus, and a carbohydrate-binding module family 35 beta-jellyroll domain B is inserted between the 7thbeta-strand and the 7th alpha-helix of the catalytic domain A. The structures of the inactive catalytic nucleophile mutant enzyme complexed with isomaltohexaose, isomaltoheptaose, isomaltooctaose, and cycloisomaltooctaose reveal that the ligands bind in the catalytic cleft and the sugar-binding site of CBM35 [Niallia circulans]

Ichinose, H.; Suzuki, R.; Miyazaki, T.; Kimura, K.; Momma, M.; Suzuki, N.; Fujimoto, Z.; Kimura, A.; Funane, K. Paenibacillus sp. 598K 6-alpha-glucosyltransferase is essential for cycloisomaltooligosaccharide synthesis from alpha-(1->4)-glucan (2017), Appl. Microbiol. Biotechnol., 101, 4115-4128 .
Organisms: Paenibacillus sp. 598K
Protein: cit (G9MBW2)
Natural substrates and products: starch -> ? (key enzyme to synthesize alpha-(1->6)-glucan for cycloisomaltooligosaccharide production in dextran-free environments)
Substrates and products: the enzyme displays extremely low activity against 4-nitrophenyl alpha-glucopyranoside. It does not display any hydrolytic activity against 4-nitrophenyl alpha-mannopyranoside, 4-nitrophenyl alpha-galactopyranoside, and 4-nitrophenyl alpha-xylopyranoside; starch -> cycloisomaltooligosaccharide (the enzyme has a strong alpha-(1->4) to alpha-(1->6) transglucosylation activity. The enzyme exhibits higher hydrolysis activity against alpha-(1->4)-linked glucan than against alpha-(1->6)-linked glucan. It elongates alpha-(1->6)-linked glucooligosaccharide to at least a degree of polymerization of 10 through a successive transglucosylation reaction)
Names used: cit

Fujimoto, Z.; Kishine, N.; Suzuki, N.; Suzuki, R.; Mizushima, D.; Momma, M.; Kimura, K.; Funane, K. Isomaltooligosaccharide-binding structure of Paenibacillus sp. 598K cycloisomaltooligosaccharide glucanotransferase (2017), Biosci. Rep., 37, BSR20170253 .
Organisms: Paenibacillus sp. 598K
Protein: cit (G9MBW2)
Crystal structure: sitting-drop vapour diffusion method at 20°C, crystal structure of the enzyme is determined in its apo- and cycloisomaltooligosaccharides (CI-7) complex forms
Names used: CITase

Yang, S.J.; Choi, S.J.; Park, B.R.; Kim, Y.M. Thermostable CITase from Thermoanaerobacter thermocopriae shows negative cooperativity (2019), Biotechnol. Lett., 41, 625-632 .
Organisms: Thermoanaerobacter thermocopriae
Substrates and products: dextran -> ? (cycloisomaltooligosaccharide-7 to cycloisomaltooligosaccharide-20 are mainly produced, with CI-7 as the main product)
kcat/KM: 67.4 mM-1 s-1 for Dextran (pH 6.0, 50°C)
Subunits: x * 171000, SDS-PAGE; x * 175269, calculated from sequence
Molecular weight: 171000 Da (SDS-PAGE); 175269 Da (calculated from sequence)
pH optimum: 6
pH range: 5.5-7 (pH 5.5: about 75% of maximal activity, pH 7.0: about 75% of maximal activity)
Temperature optimum: 60 °C (1 h incubation)
Temperature range: 40-70 °C (40°C: about 40% of maximal activity, 70°C: about 65% of maximal activity)
pH stability: 5-11 (4°C, 18 h, stable)
Thermal stability: 60 °C (24 h, thermal stability of the protein is 63%. NO loss of activity after 1 h)
Cloning: expressed in Escherichia coli
Application: synthesis (the enzyme can be applied to produce relatively large CIs at high temperature)
Names used: CITase

Jeong, W.S.; Lee, Y.R.; Hong, S.J.; Choi, S.J.; Choi, J.H.; Park, S.Y.; Woo, E.J.; Kim, Y.M.; Park, B.R. Carboxy-terminal region of a thermostable CITase from Thermoanaerobacter thermocopriae has the ability to produce long isomaltooligosaccharides (2019), J. Microbiol. Biotechnol., 29, 1938-1946 .
Organisms: Thermoanaerobacter thermocopriae
Substrates and products: isomaltopentaose -> ? (the carboxy-terminal region of a thermostable CITase from Thermoanaerobacter thermocopriae has the ability to produce long isomaltooligosaccharides. It synthesizes alpha-1,6 glucosyl products with over seven degrees of polymerization by an alpha-1,6 glucosyl transfer reaction from maltopentaose, isomaltopentaose, or commercialized maltodextrins as substrates); maltodextrin -> ? (the carboxy-terminal region of a thermostable CITase from Thermoanaerobacter thermocopriae has the ability to produce long isomaltooligosaccharides. It synthesizes alpha-1,6 glucosyl products with over seven degrees of polymerization by an alpha-1,6 glucosyl transfer reaction from maltopentaose, isomaltopentaose, or commercialized maltodextrins as substrates); maltopentaose -> ? (the carboxy-terminal region of a thermostable CITase from Thermoanaerobacter thermocopriae has the ability to produce long isomaltooligosaccharides. It synthesizes alpha-1,6 glucosyl products with over seven degrees of polymerization by an alpha-1,6 glucosyl transfer reaction from maltopentaose, isomaltopentaose, or commercialized maltodextrins as substrates)
Molecular weight: 115000 Da (SDS-PAGE, the C-terminal region of TtCITase (Met740-Phe1559))
pH optimum: 5.5
pH range: 4.5-6 (pH 4.5: about 60% of maximal activity, pH 6.0: about 50% of maximal activity)
Temperature optimum: 40 °C
Temperature range: 30-50 °C (30°C: about 80% of maximal activity, 50°C: about 50% of maximal activity)
pH stability: 5.5 (18 h, enzyme retains 100% activity)
Cloning: the C-terminal region of TtCITase (TtCITase-C, Met740-Phe1559), including a CBM35-like region and the GH family 15 domain. The domain is successfully cloned, expressed, and purified
Purification: the C-terminal region of TtCITase (TtCITase-C, Met740-Phe1559), including a CBM35-like region and the GH family 15 domain. The domain is successfully cloned, expressed, and purified
Names used: CITase